Kinetic measurements of one enzymatic reaction
Amycolatopsis sp.: Acting on amino acids and derivatives (EC 5.1.1), Aaar (Q44244). Source: Unexpected Divergence of Enzyme Function and Sequence: N-Acylamino Acid Racemase Is o-Succinylbenzoate Synthase (PMID 10194342).
  forward direction; recombinant; pH 8, 25 °C; kcat/Km(N-Acetyl-L-methionine) 370 ± 70 M^-1 s^-1, kcat 11.7 ± 0.6 s^-1
  forward direction; inhibited by Salicylhydroxamic acid; rate law Competitive inhibition; recombinant; pH 8, 25 °C; Ki(Salicylhydroxamic acid) 1.5e-06 ± 5e-07 M
Bacillus subtilis: Acting on amino acids and derivatives (EC 5.1.1), menC (O34514). Source: Unexpected Divergence of Enzyme Function and Sequence: N-Acylamino Acid Racemase Is o-Succinylbenzoate Synthase (PMID 10194342).
  forward direction; recombinant; pH 8, 25 °C; kcat 0 to 0.002 s^-1, kcat/Km(N-Acetyl-L-methionine) 0 to 0.05 M^-1 s^-1
Escherichia coli: Acting on amino acids and derivatives (EC 5.1.1), menC (P29208). Source: Unexpected Divergence of Enzyme Function and Sequence: N-Acylamino Acid Racemase Is o-Succinylbenzoate Synthase (PMID 10194342).
  forward direction; recombinant; pH 8, 25 °C; kcat/Km(N-Acetyl-L-methionine) 0 to 0.05 M^-1 s^-1, kcat 0 to 0.002 s^-1

Reaction: N-Acetyl-L-methionine <-> N-Acetyl-D-methionine (SABIO-RK)
MetaNetX Reaction: MNXR132148
Rhea Reaction: 59963 59961 59962 59960